Organism: Pseudomonas aeruginosa PAO1
Location: Cytoplasmic
General function: oxidation-reduction process
Specific function: oxidoreductase activity

Protein: conserved hypothetical protein (PA1567)